MNXR118822: reaction in the MetaNetX namespace

Reaction: glycolate + a reduced two electron carrier = glycolaldehyde + Acceptor
Not balanced or not checked.
Compounds:
- glycolate (MNXM222; chebi:29805), C2H3O3, charge -1, SMILES O=C([O-])CO
- a reduced two electron carrier (MNXM36; metacycM:Donor-H2), H4*, charge 0, SMILES [H][*]([H])([H])[H]
- glycolaldehyde (MNXM734590; chebi:17071), C2H4O2, charge 0, SMILES O=CCO
- Acceptor (MNXM8975; keggC:C00028)
EC numbers: 1.2.99; 1.2.99.-

The same reaction in each source database:
- MetaCyc RXN-14642: glycolaldehyde + an oxidized electron carrier => glycolate + a reduced two electron carrier + H+
- ModelSEED rxn41185: Glycolaldehyde + Acceptor = H+ + Glycolate + Donor-H2
